Iso-C6:0 ACP (cpd17015) in ModelSEED biochemistry

formula C6H11OX, charge 0, mass 100.0

Formed in:
- 2 NADPH + 3 H+ + Isobutyryl-CoA + Malonyl-acyl-carrierprotein- <=> H2O + 2 NADP + CoA + CO2 + Iso-C6:0 ACP (rxn13676, EC 2.3.1.41)
Consumed in:
- 8 NADPH + 8 H+ + 4 Malonyl-acyl-carrierprotein- + Iso-C6:0 ACP <=> 4 H2O + 8 NADP + 4 CO2 + 4 ACP + Iso-C14:0 ACP (rxn13667, EC 2.3.1.41)
- 10 NADPH + 10 H+ + 5 Malonyl-acyl-carrierprotein- + Iso-C6:0 ACP <=> 5 H2O + 10 NADP + 5 CO2 + 5 ACP + Iso-C16:0 ACP (rxn13671, EC 2.3.1.41)